# ZNF426 (zinc finger protein 426)

Organism: Homo sapiens
Source: CollecTRI2
Regulator class: DNA-binding transcription factor
Content: signed links from curated resources and from text mining of abstracts (ExTRI2); counts in brackets are statements of an increase or a decrease

Activated targets (1):
- MRGPRF (MAS related GPR family member F): ExTRI2; PMID 11711586
